Drug: Enbezotinib (USAN/INN)
KEGG drug D12559

Properties
- Formula: C21H21FN6O3
- Exact mass: 424.1659
- Mol weight: 424.43

Efficacy
- Antineoplastic, Tyrosine kinase inhibitor

Targets
- RET

Pathways of the targets
- Pathways in cancer (hsa05200)

Interactions
- DDI search

Class
- Antineoplastic
- DG01918  Tyrosine kinase inhibitor

Classification
- Drug groups > Antineoplastic > DG01918  Tyrosine kinase inhibitor
- Target-based classification of drugs > Protein kinases > Receptor tyrosine kinases (RTK) > RET family > RET

Cross-references
- CAS: 2359649-81-1
- PubChem: 497620972
